Cytochrome b (UniProt Q85SP8, BMDBP01510)

Organism: Bos taurus
Type: enzyme
General function: Energy production and conversion

Associated metabolites
Heme